EC 4.2.1.67: D-fuconate dehydratase

Reaction catalysed:
- D-fuconate = 2-dehydro-3-deoxy-D-fuconate + H2O
Comments:
- Also acts on L-arabinonate.
Class: Lyases (EC 4.-.-.-) > Carbon-oxygen lyases (EC 4.2.-.-) > Hydro-lyases (EC 4.2.1.-)
Rhea reactions: D-fuconate = 2-dehydro-3-deoxy-D-fuconate + H2O (RHEA:12949)
Cofactors recorded on its proteins: [2Fe-2S] cluster (1), Mg(2+) (1)
Pathways recorded on its proteins:
- Carbohydrate metabolism (1)

Swiss-Prot proteins (1 in 1 organisms):
- Rhizobium leguminosarum bv. trifolii (strain WSM2304): araD (B5ZZ34)
